Pathway figure: A speculative pathway for the production of PQQ, illustrating the large number of unknown features
Paper: The Intrigues and Intricacies of the Biosynthetic Pathways for the Enzymatic Quinocofactors: PQQ, TTQ, CTQ, TPQ and LTQ‡. Judith P. Klinman, et al. Chem Rev. ;114(8):4343-4365. PMC3999297, S2

Caption: A speculative pathway for the production of PQQ, illustrating the large number of unknown features. A. A working mechanism invokes hydroxylation of the conserved Tyr within PqqA by PqqB, prior to the action of PqqE. B. The limited number of conserved components of the PQQ operon suggests the presence of a number of spontaneous (non-catalyzed) steps. C. The last step, in which AHQQ is converted to PQQ, is established.
